Organism: Homo sapiens

Ligands in cell-cell communication lists:
1. MIF (Macrophage migration inhibitory factor): listed by CellChatDB (via LIANA), CellChatDB v2, Cellinker (via LIANA), LIANA consensus; MIF signalling; secreted signaling; PMID 29637711, 26175090

Receptor: CD74+CXCR2